2-hydroxy-3-[(1E)-3-oxoprop-1-en-1-yl]-2H-pyran-6-carboxylate (cpd35391) in ModelSEED biochemistry

formula C9H7O5, charge -1, mass 195.151; SMILES O=C/C=C/C1=CC=C(C(=O)[O-])OC1O; InChIKey WSDRCWZBOIXKPF-OWOJBTEDSA-M

MetaCyc CPD-18132

Formed in:
- (2E,4Z,6E)-5-formyl-2-hydroxy-8-oxoocta-2,4,6-trienoate => 2-hydroxy-3-[(1E)-3-oxoprop-1-en-1-yl]-2H-pyran-6-carboxylate (rxn47666)
Consumed in:
- O2 + 2-hydroxy-3-[(1E)-3-oxoprop-1-en-1-yl]-2H-pyran-6-carboxylate => H2O2 + iso-arabidopaldehyde (rxn45986)